One subsystem of Larocque2014 - Clostridium metabolic network reconstruction (BioModels MODEL1407050000), a genome-scale metabolic model of Clostridioides difficile 630: 19 reactions.

1. (R)-mevalonate:NAD+ oxidoreductase, EC 1.1.1.88
   coenzyme A + 2 NAD+ + (R)-mevalonate → 2 NADH + 2 H+ + (S)-3-hydroxy-3-methylglutaryl-CoA  (cytosol)

2. hydroxymethylglutaryl-CoA lyase, EC 4.1.3.4
   (S)-3-hydroxy-3-methylglutaryl-CoA → acetyl-CoA + acetoacetate  (cytosol)

3. 1-deoxy-D-xylulose-5-phosphate reductoisomerase, EC 1.1.1.267
   H+ + NADPH + 1-deoxy-D-xylulose 5-phosphate → NADP+ + 2-C-methyl-D-erythritol-4-phosphate  (cytosol)

4. 2-C-methyl-D-erythritol 4-phosphate cytidylyltransferase, EC 2.7.7.60
   CTP + 2-C-methyl-D-erythritol-4-phosphate → diphosphate + 4-(cytidine 5'-diphospho)-2-C-methyl-D-erythritol  (cytosol)

5. 4-(cytidine 5'-diphospho)-2-C-methyl-D-erythritol kinase, EC 2.7.1.148
   ATP + 4-(cytidine 5'-diphospho)-2-C-methyl-D-erythritol → ADP + 2-phospho-4-(cytidine 5'-diphospho)-2-C-methyl-D-erythritol  (cytosol)

6. 2-C-methyl-D-erythritol 2,4-cyclodiphosphate synthase, EC 4.6.1.12
   2-phospho-4-(cytidine 5'-diphospho)-2-C-methyl-D-erythritol → 2-C-methyl-D-erythritol-2,4-cyclodiphosphate + CMP  (cytosol)

7. 2-C-methyl-D-erythritol-2,4-cyclodiphosphate:reduced ferredoxin oxidase, EC 1.17.7.1
   2 H+ + 2-C-methyl-D-erythritol-2,4-cyclodiphosphate + 2 reduced ferredoxin → H2O + 1-hydroxy-2-methyl-2-(E)-butenyl 4-diphosphate + 2 oxidized ferredoxin  (cytosol)

8. 4-hydroxy-3-methylbut-2-enyl diphosphate reductase, EC 1.17.1.2
   H+ + NADPH + 1-hydroxy-2-methyl-2-(E)-butenyl 4-diphosphate → H2O + NADP+ + isopentenyl diphosphate  (cytosol)

9. trans-pentaprenyltranstransferase, EC 2.5.1.83
   isopentenyl diphosphate + all-trans-pentaprenyl diphosphate → diphosphate + all-trans-hexaprenyl diphosphate  (cytosol)

10. (2E,6E)-farnesyl-diphosphate:isopentenyl-diphosphate cistransferase, EC 2.5.1.31
   8 isopentenyl diphosphate + (2E,6E)-farnesyl diphosphate → 8 diphosphate + di-trans,octa-cis-undecaprenyl diphosphate  (cytosol)

11. undecaprenyl-diphosphate phosphohydrolase, EC 3.6.1.27
   H2O + di-trans,octa-cis-undecaprenyl diphosphate ⇌ phosphate + ditrans,octacis-undecaprenyl phosphate  (cytosol)

12. farnesyltranstransferase, EC 2.5.1.29
   isopentenyl diphosphate + (2E,6E)-farnesyl diphosphate → diphosphate + geranylgeranyl diphosphate  (cytosol)

13. geranylgeranyl-diphosphate:isopentenyl-diphosphate transtransferase, EC 2.5.1.81
   isopentenyl diphosphate + geranylgeranyl diphosphate → diphosphate + all-trans-pentaprenyl diphosphate  (cytosol)

14. dimethylallyltranstransferase, EC 2.5.1.1
   isopentenyl diphosphate + dimethylallyl diphosphate → diphosphate + geranyl diphosphate  (cytosol)

15. geranyltranstransferase, EC 2.5.1.10
   isopentenyl diphosphate + geranyl diphosphate → diphosphate + (2E,6E)-farnesyl diphosphate  (cytosol)

16. isopentenyl-diphosphate delta-isomerase, EC 5.3.3.2
   dimethylallyl diphosphate ⇌ isopentenyl diphosphate  (cytosol)

17. dimethylallyl diphosphate:NADP+ oxidoreductase, EC 1.17.1.2
   H+ + NADPH + 1-hydroxy-2-methyl-2-(E)-butenyl 4-diphosphate → H2O + NADP+ + dimethylallyl diphosphate  (cytosol)

18. isopentenyl-diphosphate:NAD+ oxidoreductase, EC 1.17.1.2
   NADH + H+ + 1-hydroxy-2-methyl-2-(E)-butenyl 4-diphosphate → H2O + NAD+ + isopentenyl diphosphate  (cytosol)

19. dimethylallyl diphosphate:NAD+ oxidoreductase, EC 1.17.1.2
   NADH + H+ + 1-hydroxy-2-methyl-2-(E)-butenyl 4-diphosphate → H2O + NAD+ + dimethylallyl diphosphate  (cytosol)

Subsystem: Terpenoid backbone biosynthesis